# Aldehyde oxidase (gene AOX1, UniProt Q06278, HMDBP00126, locus 2q33); also called SubName: Aldehyde oxidase 1, isoform CRA_b, SubName: Aldeyde oxidase

Organism: Homo sapiens
EC: 1.2.3.1, 1.2.3.9, 1.17.3.-, 1.2.3.8
Location: Cytoplasm
General function: Involved in oxidoreductase activity
Domains: Ald_Xan_dh_C (PF01315), Ald_Xan_dh_C2 (PF02738), CO_deh_flav_C (PF03450), FAD_binding_5 (PF00941), Fer2 (PF00111), Fer2_2 (PF01799)

## Reactions
2-benzylheptanal = 2-benzylheptanoic acid (predicted data)
2-Methyl-3-phenylpropanal = 2-methyl-3-phenylpropanoic acid (predicted data)
3-(2-hydroxyphenyl)prop-2-enal = 3-(2-hydroxyphenyl)prop-2-enoic acid (predicted data)
2-benzyloctanal = 2-benzyloctanoic acid (predicted data)
3-(4,7-dimethoxy-2H-1,3-benzodioxol-5-yl)prop-2-enal = 3-(4,7-dimethoxy-2H-1,3-benzodioxol-5-yl)prop-2-enoic acid (predicted data)
2-(methylamino)acetaldehyde = Sarcosine (predicted data)
2-{4-[(1E)-1,2-diphenylbut-1-en-1-yl]phenoxy}acetaldehyde = 2-{4-[(1E)-1,2-diphenylbut-1-en-1-yl]phenoxy}acetic acid (predicted data)
2-(dimethylamino)acetaldehyde = Dimethylglycine (predicted data)
Allysine = Aminoadipic acid (predicted data)
An aldehyde + Water + Oxygen = a carboxylate + Hydrogen peroxide (experimental data)
reaction R01709 (experimental data)
reaction R02657 (experimental data)
reaction R03871 (experimental data)
reaction R04085 (experimental data)
reaction R04904 (experimental data)
reaction R08349 (experimental data)
reaction R08408 (experimental data)
3-(6,7-dimethoxy-2H-1,3-benzodioxol-5-yl)prop-2-enal = 3-(6,7-dimethoxy-2H-1,3-benzodioxol-5-yl)prop-2-enoic acid (predicted data)
Citrusal = 3-(7-methoxy-2-oxo-2H-chromen-8-yl)-2,2-dimethylpropanoic acid (predicted data)

## Associated metabolites
FAD; 4-Pyridoxic acid (PMID 939227); Menadione (PMID 11752352); Gentisic acid; Methylmalonic acid; 1-Methylnicotinamide; 5-Hydroxyindoleacetic acid; Molybdenum; Oxygen; Pyridoxal; Water; (S)-Methylmalonic acid semialdehyde; Hydrogen peroxide; Heme; Gentisate aldehyde; 5-Hydroxyindoleacetaldehyde; N1-Methyl-2-pyridone-5-carboxamide; N1-Methyl-4-pyridone-3-carboxamide; Cotinine; Pyrazinamide (PMID 8216357); Famciclovir (PMID 9224775, 12161167); Allopurinol (PMID 8216357); Raloxifene (PMID 14709625, 14681337, 19356090); Brimonidine (PMID 8905918); Methotrexate (PMID 20444863, 19644884, 10385213); Zonisamide (PMID 8742231, 11456132); Zaleplon (PMID 12419014, 14709625); Ethyl carbamate (PMID 6689178); 2-Methyl-3-oxopropanoic acid; Hydrogen Ion; Citalopram aldehyde; Citalopram propionic acid; Citrusal; Allysine; 6-Deoxypenciclovir; Phthalazine

## Pathways
2-Methyl-3-Hydroxybutryl CoA Dehydrogenase Deficiency (SMP00137); 3-Hydroxy-3-Methylglutaryl-CoA Lyase Deficiency (SMP00138); 3-hydroxyisobutyric acid dehydrogenase deficiency (SMP00521); 3-hydroxyisobutyric aciduria (SMP00522); 3-Methylcrotonyl Coa Carboxylase Deficiency Type I (SMP00237); 3-Methylglutaconic Aciduria Type I (SMP00139); 3-Methylglutaconic Aciduria Type III (SMP00140); 3-Methylglutaconic Aciduria Type IV (SMP00141); Azathioprine Action Pathway (SMP00427); Beta-Ketothiolase Deficiency (SMP00173); Citalopram Action Pathway (SMP00424); Citalopram Metabolism Pathway (SMP00627); Drug metabolism - cytochrome P450 (map00982); Hypophosphatasia (SMP00503); Isobutyryl-coa dehydrogenase deficiency (SMP00523); Isovaleric acidemia (SMP00524); Isovaleric Aciduria (SMP00238); Maple Syrup Urine Disease (SMP00199); Mercaptopurine Action Pathway (SMP00428); Mercaptopurine Metabolism Pathway (SMP00609); Methylmalonate Semialdehyde Dehydrogenase Deficiency (SMP00384); Methylmalonic Aciduria (SMP00200); Nicotinate and nicotinamide metabolism (map00760); Nicotinate and nicotinamide metabolism (map00760); Nicotine Action Pathway (SMP00431); Nicotine Metabolism Pathway (SMP00628); Propionic Acidemia (SMP00236); Thioguanine Action Pathway (SMP00430); Tryptophan metabolism (map00380); Tryptophan metabolism (map00380); Tyrosine metabolism (map00350); Valine, leucine and isoleucine degradation (map00280); Valine, leucine and isoleucine degradation (map00280); Vitamin B6 metabolism (map00750); Vitamin B6 Metabolism (SMP00017)

## Gene Ontology
Biological process: reactive oxygen species metabolic process; inflammatory response
Cellular component: cytoplasm
Function: electron carrier activity; iron ion binding; iron-sulfur cluster binding; metal cluster binding; ion binding; nad or nadh binding; fad or fadh2 binding; oxidoreductase activity; binding; cation binding; metal ion binding; adenyl nucleotide binding; nucleotide binding; catalytic activity; transition metal ion binding; nucleoside binding; purine nucleoside binding
Molecular function: electron carrier activity; NAD binding; flavin adenine dinucleotide binding; iron ion binding; aldehyde oxidase activity; 2 iron, 2 sulfur cluster binding; molybdopterin cofactor binding; UDP-N-acetylmuramate dehydrogenase activity; xanthine dehydrogenase activity
Process: metabolic process; oxidation reduction

## References
PMID 15815621, PMID 15489334, PMID 8248161, PMID 11302742